gap 27 peptide
Homo sapiens, Comparative Toxicogenomics Database, MeSH C455880

Interactions in context:
- gap 27 peptide inhibits the reaction [Cisplatin results in increased expression of GJA1 protein] (PMID 34785303)
- gap 27 peptide inhibits the reaction [Cisplatin results in decreased expression of GPX4 protein] (PMID 34785303)
- gap 27 peptide inhibits the reaction [erastin results in decreased expression of GPX4 protein] (PMID 34785303)
- gap 27 peptide inhibits the reaction [Cisplatin results in decreased expression of SLC7A11 protein] (PMID 34785303)
- gap 27 peptide inhibits the reaction [erastin results in decreased expression of SLC7A11 protein] (PMID 34785303)

Effects on cell and tissue processes:
- gap 27 peptide inhibits the reaction [[Cisplatin affects cellular iron ion homeostasis] which results in increased abundance of Iron], in Kidney Tubules, Proximal, Epithelial Cells, Cell Line, Transformed (PMID 34785303)
- gap 27 peptide inhibits the reaction [Cisplatin results in decreased cellular metabolic process], in Kidney Tubules, Proximal, Epithelial Cells, Cell Line, Transformed (PMID 34785303)
- gap 27 peptide inhibits the reaction [[Cisplatin results in decreased cellular metabolic process] which results in increased ferroptosis], in Kidney Tubules, Proximal, Epithelial Cells, Cell Line, Transformed (PMID 34785303)
- gap 27 peptide inhibits the reaction [[Cisplatin results in increased detection of oxidative stress] which results in increased abundance of Malondialdehyde], in Kidney Tubules, Proximal, Epithelial Cells, Cell Line, Transformed (PMID 34785303)
- gap 27 peptide inhibits the reaction [[Air Pollutants results in increased abundance of Particulate Matter] which results in increased gap junction channel activity], in Lung, Endothelial Cells, Cells, Cultured (PMID 37692924)
- gap 27 peptide inhibits the reaction [[Cisplatin affects glutathione metabolic process] which results in decreased abundance of Glutathione], in Kidney Tubules, Proximal, Epithelial Cells, Cell Line, Transformed (PMID 34785303)
- gap 27 peptide inhibits the reaction [[erastin affects glutathione metabolic process] which results in decreased abundance of Glutathione], in Kidney Tubules, Proximal, Epithelial Cells, Cell Line, Transformed (PMID 34785303)
